O1a-O2a:*-C2c:C1y-C1y
KEGG reaction class RC00350 (atom-type changes at the reaction centre, the different atoms and the matched atoms)

Substrate-product pairs
  UDP-N-acetyl-alpha-D-glucosamine / UDP-N-acetyl-3-(1-carboxyvinyl)-D-glucosamine
  Chorismate / (4R,5R)-4,5-Dihydroxycyclohexa-1(6),2-diene-1-carboxylate
  2-Amino-2-deoxyisochorismate / (5S,6S)-6-Amino-5-hydroxycyclohexa-1,3-diene-1-carboxylate
  5-O-(1-Carboxyvinyl)-3-phosphoshikimate / Shikimate 3-phosphate
  Isochorismate / (2S,3S)-2,3-Dihydro-2,3-dihydroxybenzoate

Reactions
  Phosphoenolpyruvate + UDP-N-acetyl-alpha-D-glucosamine <=> UDP-N-acetyl-3-(1-carboxyvinyl)-D-glucosamine + Orthophosphate (R00660)
  Chorismate + H2O <=> (4R,5R)-4,5-Dihydroxycyclohexa-1(6),2-diene-1-carboxylate + Pyruvate (R10583)
  2-Amino-2-deoxyisochorismate + H2O <=> (5S,6S)-6-Amino-5-hydroxycyclohexa-1,3-diene-1-carboxylate + Pyruvate (R11463)
  Phosphoenolpyruvate + Shikimate 3-phosphate <=> Orthophosphate + 5-O-(1-Carboxyvinyl)-3-phosphoshikimate (R03460)
  Isochorismate + H2O <=> (2S,3S)-2,3-Dihydro-2,3-dihydroxybenzoate + Pyruvate (R03037)

Pathways
  Phenylalanine, tyrosine and tryptophan biosynthesis (rn00400)
  Phenazine biosynthesis (rn00405)
  Amino sugar and nucleotide sugar metabolism (rn00520)
  Peptidoglycan biosynthesis (rn00550)
  Biosynthesis of siderophore group nonribosomal peptides (rn01053)
  Metabolic pathways (rn01100)
  Biosynthesis of secondary metabolites (rn01110)
  Biosynthesis of amino acids (rn01230)
  Biosynthesis of nucleotide sugars (rn01250)

Orthologs
  UDP-N-acetylglucosamine 1-carboxyvinyltransferase [EC:2.5.1.7] (K00790)
  3-phosphoshikimate 1-carboxyvinyltransferase [EC:2.5.1.19] (K00800)
  bifunctional isochorismate lyase / aryl carrier protein [EC:3.3.2.1 6.3.2.14] (K01252)
  pentafunctional AROM polypeptide [EC:4.2.3.4 4.2.1.10 1.1.1.25 2.7.1.71 2.5.1.19] (K13830)
  chorismatase [EC:3.3.2.13] (K18239)
  trans-2,3-dihydro-3-hydroxyanthranilic acid synthase [EC:3.3.2.15] (K20261)
  cyclohexadieny/prephenate dehydrogenase / 3-phosphoshikimate 1-carboxyvinyltransferase [EC:1.3.1.43 1.3.1.12 2.5.1.19] (K24018)
